Organism: Homo sapiens

Ligands in cell-cell communication lists:
FGFR4 (Fibroblast growth factor receptor 4): listed by CellPhoneDB (via LIANA), LIANA consensus
CDH2 (Cadherin-2): listed by NicheNet v1; predicted
Chloride ion: listed by MetaLinksDB; metabolite binding; score 800
FGFR2 (Fibroblast growth factor receptor 2): listed by CellPhoneDB (via LIANA)
Glycine: listed by MetaLinksDB; metabolite binding; score 445

Receptor: PTPRR
Protein name: Receptor-type tyrosine-protein phosphatase R